Possible Homo sapiens genes, matched automatically to the figure's text: SP1, SMO, SHH, PTCH1

Caption: A simplified illustration of SMO-dependent GLI regulation in the context of transcriptional regulation. The binding of transcription factors AP1, AP2α, SP1, and CREB to promoter regions of SMO kickstarts the onset of its transcription. Similarly, the binding of NFκB to the NFκB binding site located within the Shh promoter induced the transcriptional upregulation of Shh. Furthermore, the increased transcriptional output of SMO and Shh can also occur as epigenetic events through hypomethylation of CpG islands that reside within promoters, which further promotes the binding of transcriptional machinery to promoters. Conversely, hypermethylation of the PTCH1 promoter leads to decreased transcriptional expression and consequently decreased production of PTCH1 protein. Together, these molecular events work in concert to further enhanced Hh pathway activity and promote tumorigenesis. Dotted triangle-headed arrow: inactivated function; dotted bar-headed arrow: loss of inhibition; red upward triangle-headed arrow: upregulation.
Paper: The Role of Smoothened-Dependent and -Independent Hedgehog Signaling Pathway in Tumorigenesis. Jian Yi Chai, et al. Biomedicines. 2021 Sep;9(9):1188. PMC8466551, F5
Pathway figure: Smoothened-Dependent and -Independent Hedgehog Signaling Pathway in Tumorigenesis
